chd7 (ZFIN:ZDB-GENE-070912-179)
Organism: Danio rerio
Type: Gene Ontology causal activity model

Annotated activities:
- chd7 acts causally upstream of or within cranial nerve morphogenesis [mutant phenotype: PMID 22363697]
- chd7 acts causally upstream of or within heart development [mutant phenotype: PMID 28280001]
- chd7 acts causally upstream of or within pigmentation [mutant phenotype: PMID 27418670]
- chd7 acts causally upstream of or within thymus development [mutant phenotype: PMID 29353058]
- chd7 acts causally upstream of or within swim bladder inflation [mutant phenotype: PMID 28280001]
- chd7 acts causally upstream of or within otolith development [mutant phenotype: PMID 25472840]
- chd7 acts causally upstream of or within neuron projection morphogenesis [mutant phenotype: PMID 29660852]
- chd7 acts causally upstream of or within rRNA transcription [genetic interaction: PMID 23920116]
- chd7 acts causally upstream of or within peripheral nervous system neuron development [mutant phenotype: PMID 27418670]
- chd7 acts causally upstream of or within T cell differentiation [mutant phenotype: PMID 29353058]
- chd7 acts causally upstream of or within neural crest cell migration [mutant phenotype: PMID 27418670]
- chd7 acts causally upstream of or within cartilage development [mutant phenotype: PMID 23920116]
- chd7 acts causally upstream of or within determination of left/right symmetry [mutant phenotype: PMID 21901784]
- chd7 acts causally upstream of or within hematopoietic progenitor cell differentiation [mutant phenotype: PMID 24240475]
- chd7 acts causally upstream of or within primitive erythrocyte differentiation [mutant phenotype: PMID 24240475]
- chd7 acts causally upstream of or within retina development in camera-type eye [mutant phenotype: PMID 22363697]
- chd7 acts causally upstream of or within cranial skeletal system development [mutant phenotype: PMID 27418670]
- chd7 acts causally upstream of or within myelination in peripheral nervous system [genetic interaction: PMID 27418670]
- chd7 acts causally upstream of or within inner ear morphogenesis [mutant phenotype: PMID 22363697]
- chd7 acts causally upstream of or within bone mineralization [mutant phenotype: PMID 22363697]
- chd7 acts causally upstream of or within neural crest formation [mutant phenotype: PMID 22363697]
- chd7 acts causally upstream of or within embryonic cranial skeleton morphogenesis [genetic interaction: PMID 23920116]
- chd7 acts causally upstream of or within digestive tract morphogenesis [mutant phenotype: PMID 29660852]
- chd7 acts causally upstream of or within intestinal motility [mutant phenotype: PMID 29660852]
- chd7 acts causally upstream of or within chordate embryonic development [mutant phenotype: PMID 23920116]
- chd7 acts causally upstream of or within heart looping [mutant phenotype: PMID 22363697]
- chd7 acts causally upstream of or within somitogenesis [mutant phenotype: PMID 21901784]